A compound

Properties
* Formula: C10H16N5O12P3S
* Exact mass: 522.9729
* Mol weight: 523.25

The compound described above: Adenosine 5-O-(3-thiotriphophate)
KEGG compound C13742
Also called: ATP-gamma-S; Adenosine 5'-(gamma-thio)triphosphate

Cross-references
* PubChem: 586331
* ChEBI: 27575
* PDB-CCD: AGS[PDBj]
* NIKKAJI: J351.688A
